# Chymopapain (USAN/INN)
KEGG drug D03483
Also called: Chymodiactin (TN)

Efficacy:
  Enzyme (proteolytic)

Classification:
  Anatomical Therapeutic Chemical (ATC) classification > M MUSCULO-SKELETAL SYSTEM > M09 OTHER DRUGS FOR DISORDERS OF THE MUSCULO-SKELETAL SYSTEM > M09A OTHER DRUGS FOR DISORDERS OF THE MUSCULO-SKELETAL SYSTEM > M09AB Enzymes > M09AB01 Chymopapain

Comment:
  cysteine protease [EC:3.4.22.6]
  ATC code: M09AB01

Cross-references:
  CAS: 9001-09-6
  PubChem: 17397619
